Reaction: PMF (MNXM01) [side 1] + sulfate (MNXM58) [side 1] = PMF (MNXM01) [side 2] + sulfate (MNXM58) [side 2]
Mass and charge balanced. Transport between compartments.
Compounds:
- PMF (MNXM01; mnx:PMF), H, charge 1, SMILES [H+]
- sulfate (MNXM58; chebi:16189), O4S, charge -2, SMILES O=S(=O)([O-])[O-]

The same reaction in each source database:
- BiGG: H+ [cytosol] + Sulfate [cytosol] = H+ [extracellular] + Sulfate [extracellular]
- BiGG: H+ [cytosol] + Sulfate [cytosol] = H+ [periplasm] + Sulfate [periplasm]
- MetaCyc: sulfate [outside] + H+ [outside] <=> sulfate [inside] + H+ [inside]
- Rhea: sulfate(in) + H(+)(in) = sulfate(out) + H(+)(out)
- ModelSEED: Sulfate [outside] + H+ [outside] = Sulfate [inside] + H+ [inside]
- ModelSEED: Sulfate [inside] + H+ [inside] = Sulfate [outside] + H+ [outside]
- VMH: h [extracellular] + sulfate [extracellular] => h [cytosol] + sulfate [cytosol]
- VMH: h [periplasm] + sulfate [periplasm] => h [cytosol] + sulfate [cytosol]

Names: Sulfate transport in via proton symport; Sulfate transport in via proton symport (periplasm to cytoplasm); sulfate:proton symport; sulfate transport in via proton symport; SO4t2; Transport of sulfate; Transport of sulfate, mitochondrial; U127
EC numbers: 2.A.53.-.-
Source identifiers: BiGG SO4t2, BiGG SO4t2pp, MetaCyc TRANS-RXN0-586, Rhea 28574, ModelSEED rxn05651, ModelSEED rxn13116, VMH SO4t2, VMH SO4t2pp
MetaNetX MNXR104466
